The Monovalent Cation:Proton Antiporter-1 (CPA1) Family (TC 2.A.36)
============================================================

Transporter Classification Database family. Class 2: Electrochemical Potential-driven Transporters; subclass 2.A: Porters (uniporters, symporters, antiporters). Superfamily: CPA Superfamily.

The CPA1 family is a large family of proteins derived from Gram-positive and Gram-negative bacteria, blue-green bacteria, archaea and eukaryotes including yeast, plants and animals. Transporters from eukaryotes have been functionally characterized, and all of these catalyze Na+:H+ exchange. Their primary physiological functions may be in (1) cytoplasmic pH regulation, extruding the H+ generated during metabolism, and (2) salt tolerance (in plants), due to Na+ uptake into vacuoles. Bacterial homologues are also Na+:H+ antiporters, but some also catalyze Li+:H+ antiport or Ca2+:H+ antiport under some conditions (Waditee et al., 2001). The pathophylsiology of human members of this family have been reviewed (Padan and Landau 2016). Most prokaryotic Na+/H+ exchangers belong to the Cation/Proton Antiporter (CPA) superfamily, the Ion Transport (IT) superfamily, or the Na+-translocating Mrp transporter superfamily (Patiño-Ruiz et al. 2022). Transport mechanisms for Na+/H+ exchangers that explain their highly pH-regulated activity profiles have been considered (Patiño-Ruiz et al. 2022). Dwivedi and Mahendiran 2022 describe the interplay in the structure-function of membrane transporter proteins that may be implemented to explore the plethora of biological events such as conformation, folding, ion binding and translocation.

The phylogenetic tree for the CPA1 family shows three principal clusters. The first cluster includes proteins derived exclusively from animals, and all of the functionally characterized members of the family belong to this cluster. Of the two remaining clusters, one includes all bacterial homologues while the other includes one from Arabidopsis thaliana, one from Homo sapiens and two from yeast (S. cerevisiae and S. pombe). Several organisms possess multiple paralogues; for example seven paralogues are found in C. elegans, and five are known for humans. Most of these paralogues are very similar in sequence, and they belong to the animal specific cluster.

Using the mammalian NHE1 (2.A.36.1.1), it has been found that TMSs 4 and 9 as well as the extracellular loop between TMSs 3 and 4 are important for drug (amiloride- and benzoyl guanidinium-based derivatives) sensitivities. Mutations in these regions also affect transport activities. M4 and M9 therefore contain critical sites for both drug and cation recognition. Cation/proton antiporters (CPAs) regulate cells' salt concentrations and internal pH. Their malfunction is associated with a range of human pathologies, yet only a handful of CPA-targeting therapeutics are presently in clinical studies. Masrati et al. 2023 discussed how recently published mammalian protein structures and emerging computational technologies may help to bridge this gap.

Daxx, a death domain-associated protein, (O35613) interacts with sodium hydrogen exchanger isoform 1 (NHE1). During ischemic stress, Daxx translocates from the nucleus to the cytoplasm, where it colocalizes with NHE1. Daxx binds to the ezrin/radixin/moesin (ERM)-interacting domain of NHE1, in competition with ezrin. Ischemic insult may trigger the nucleo-cytoplasmic translocation of Daxx, following which cytoplasmic Daxx stimulates the NHE1 transporter activity and suppresses activation of the NHE1-ezrin-Akt-1 pathway (Jung et al., 2007).

One homologue, Nhe (TC #2.A.36.1.4), is a chloride-dependent Na+:H+ antiporter in which residues 1-375 of the 438 aas are identical to Nhe-1 (TC #2.A.36.1.1). The C-terminal 63 residues are unique (Sangan et al., 2002). It is found in the apical membranes of crypt cells of the rat distal colon. This protein was reported to exhibit 6 putative TMSs and is encoded by a 2.5 kb mRNA present in many tissues (Sangan et al., 2002). However, the WHAT program predicts 10 TMSs. nhe transfected fibroblasts exhibit Cl--dependent Na+-dependent intracellular pH recovery to an acid load that was blocked by 5-ethylisopropylamiloride and 5'-nitro-2-(3-phenylpropylamino)benzoate (a Cl- channel blocker).

Numerous members of the CPA1 family have been sequenced, and these proteins vary substantially in size. The bacterial proteins have 527-549 amino acyl residues while eukaryotic proteins are generally larger, varying in size from 541-894 residues. They exhibit 10-12 putative transmembrane α-helical spanners (TMSs). A proposed topological model (Wakabayashi et al., 2000) suggests that in addition to 12 TMSs, a region between TMSs 9 and 10 dips into the membrane to line the pore. However, one homologue, Nhx1 of S. cerevisiae, has an extracellular glycosylated C-terminus (Wells and Rao, 2001).

A gene encoding a Na+/H+ antiporter was cloned from the chromosome of Halobacillus dabanensis strain D-8(T) by functional complementation. Its presence enabled the antiporter-deficient E. coli strain KNabc to survive in the presence of 0.2 M NaCl or 5 mM LiCl (Yang et al. 2006). The gene was sequenced and designated as nhaH (2.A.36.6.7). NhaH has 403 residues and is 54% identical and 76% similar to the NhaG Na+/H+ antiporter of Bacillus subtilis (TC# 2.A.36.6.2). The hydropathy profile was characteristic of a membrane protein with 12 putative transmembrane domains. Everted membrane vesicles prepared from E. coli cells carrying nhaH exhibited Na+/H+ as well as Li+/H+ antiporter activity, which was pH-dependent with highest activities at pH 8.5-9.0 and at pH 8.5, respectively. nhaH confers upon E. coli KNabc cells the ability to grow under alkaline conditions (Yang et al., 2006).

Na+, K+ and pH homeostasis are controlled by the monovalent cation proton antiporter (CPA) superfamily. Kong et al. 2021 identified 35 ZmCPAs in maize comprising 13 Na+/H+ exchangers (ZmNHXs), 16 cation/H+ exchanger (ZmCHXs), and 6 K+ efflux antiporters (ZmKEAs). Most of them were localized to the plasma membrane or tonoplast. ZmCHXs were highly expressed in anthers, while ZmNHXs and ZmKEAs showed high expression in various tissues. ZmNHX5 and ZmKEA2 were up-regulated in maize seedlings under both NaCl and KCl stresses. Yeast complementation experiments revealed the roles of ZmNHX5, ZmKEA2 in NaCl tolerance (Kong et al. 2021).

Membrane ion channels and Na+-Li+/H+ exchangers (NHEs) fractionate Li isotopes (Poet et al. 2023). This systematic 6Li enrichment is driven by the membrane potential for channels, and by intracellular pH for NHEs, where it displays cooperativity, a hallmark of dimeric transport, evidencing that transport proteins discriminate between isotopes differing by one neutron.

The generalized transport reaction catalyzed by functionally characterized members of the CPA1 family is:

Na+ (out) + H+ (in) ⇌ Na+ (in) + H+ (out)